UTS2
Organism: Homo sapiens
Identifier: O95399
Protein name: Urotensin-2

Regulation collected from pathway and interaction resources:
1. SMARCA4 (SWI/SNF-related matrix-associated actin-dependent regulator of chromatin subfamily A member 4) regulates transcription of UTS2 [PAZAR; PMID 19505939]

Intercellular roles and location: ecm, extracellular, intracellular, ligand, secreted